Compound: L-Altruronic acid
KEGG compound C21034
Also called: L-Altropyranuronic acid

Properties
Formula: C6H10O7
Exact mass: 194.0427
Mol weight: 194.1394

Cross-references
PubChem: 254816259
ChEBI: 182514
